Caption: (A) GUN4 retrograde signalling model (after ). (i) GUN4 is proposed to be an activator of MgCh activity, interacting with the chlorophyll H subunit to promote the catalytic integration of Mg2+ with ProtoIX to form the chlorophyll biosynthesis pathway intermediate Mg-ProtoIX. (ii) The accumulation of excess tetrapyrrole intermediates, such as ProtoIX, in the chloroplast can lead to generation of ROS. GUN4 is proposed to bind ProtoIX, shielding its reaction with ROS. In shielding ProtoIX, GUN4 may be progressively modified or degraded, with degradation products hypothesized to act as the retrograde signals. (B) A contrasting model for GUN4 (after ). Instead of having a ‘shielding’ effect when bound to ProtoIX, the GUN4–ProtoIX complex appeared to escalate 1O2 generation. The elevated 1O2 produced by GUN4–ProtoIX may be sensed by an 1O2-sensing system (like the Arabidopsis EXECUTER1/EXECUTER2 or EX1/EX2 system) yet to be discovered, that relays a signal to the nucleus.
Paper: Orchestral manoeuvres in the light: crosstalk needed for regulation of the Chlamydomonas carbon concentration mechanism. Indu Santhanagopalan, et al. J Exp Bot. 2021 Jun 22;72(13):4604-4624. PMC8320531, F4
Pathway figure: Orchestral manoeuvres in the light: crosstalk needed for regulation of the Chlamydomonas carbon concentration mechanism
